Pathway figure: “Toll” of Opioid-Induced Glial Activation: Improving the Clinical Efficacy of Opioids by Targeting Glia
Paper: The “Toll” of Opioid-Induced Glial Activation: Improving the Clinical Efficacy of Opioids by Targeting Glia. Linda R. Watkins, et al. Trends Pharmacol Sci. ;30(11):581-591. PMC2783351, F2
Possible Homo sapiens genes, matched automatically to the figure's text: TLR4, CD14, MYD88, TIRAP, IRAK1, TRAF6, IRAK4, TAB2, TAB3

Caption: TLR4 signaling occurs via a cascade of events. Gram-negative bacterial lipopolysaccharide (LPS; dark blue hexagon) is the prototypic TLR4 agonist that is transported to the cell via LPS-binding protein (gray oval), which transfers LPS to CD14 on the cell membrane (red oval). This leads to intracellular activation of acid sphingomyelinase (purple oval), which generates ceramide (red oval). Ceramide induces the generation of a lipid raft containing the co-receptor myeloid differentiation factor 2 (MD2) (light blue rectangle), TLR4 (purple rectangles), and heat shock protein (HSP) 70 and HSP90 (pink oval), among other elements. Ceramide also activates NADPH oxidase, that leads to peroxynitrite formation. CD14 transfers LPS to MD2 (light blue rectangle), leading to both MD2-TLR4 heterodimerization and then homodimerization of MD2-TLR4 pairs. Ensuing intracellular signaling occurs through toll-interleukin 1 receptor domain containing adaptor protein (TIRAP) to at least 3 parallel pathways: cell motility and cell survival/apoptosis occur through the IP3K/Akt pathway (yellow ovals), and proinflammatory products such as cytokines result from activation of the NFκB (dark blue circles) and MAPK (medium blue oval) pathways. The gray boxes provide summaries of the converging evidence that opioids interact with the TLR4 signaling cascade. The TLR4 signaling pathway schema is a modified from illustrative figure of Dauphinee and Karsan http://www.nature.com/labinvest/journal/v86/n1/fig_tab/3700366f1.html#figure-title
